(2E)-N-(heptanoyl)-2-dehydrophenylalanine + ATP = (E)-hexylphenazolone + AMP + diphosphate
Rhea reaction RHEA:88971

Left side:
- (2E)-N-(heptanoyl)-2-dehydrophenylalanine [(2E)-N-(heptanoyl)-2-dehydrophenylalanine(1-)]: CHEBI:747715; formula C16H20NO3, charge -1
- ATP [ATP(4−)]: CHEBI:30616; formula C10H12N5O13P3, charge -4; SMILES Nc1ncnc2c1ncn2[C@@H]1O[C@H](COP(=O)([O-])OP(=O)([O-])OP(=O)([O-])[O-])[C@@H](O)[C@H]1O
Right side:
- (E)-hexylphenazolone: CHEBI:747678; formula C16H19NO2, charge 0
- AMP [adenosine 5'-monophosphate(2−)]: CHEBI:456215; formula C10H12N5O7P, charge -2; SMILES Nc1ncnc2c1ncn2[C@@H]1O[C@H](COP(=O)([O-])[O-])[C@@H](O)[C@H]1O
- diphosphate [diphosphate(3−)]: CHEBI:33019; formula HO7P2, charge -3; SMILES O=P([O-])([O-])OP(=O)([O-])O
Status: approved, chemically balanced.
Specific form of: a (2E)-N-acyl-2-dehydrophenylalanine + ATP = an (E)-alkylphenazolone + AMP + diphosphate (RHEA:88267)

Literature: PMID:34099916
